CXCR4-GNAQ-PLCB/G signaling pathway
KEGG network element N01765, Homo sapiens
Type: Reference

Definition
CXCL12 -> CXCR4 -> GNAQ -> (PLCB,PLCG)

Steps
1. CXCL12 activates CXCR4.
2. CXCR4 activates GNAQ.
3. GNAQ activates (PLCB,PLCG) (PLCB1, PLCB2, PLCB3, PLCB4, PLCG1, PLCG2).

Genes
CXCL12; C-X-C motif chemokine ligand 12 (GeneID 6387)
CXCR4; C-X-C motif chemokine receptor 4 (GeneID 7852)
GNAQ; G protein subunit alpha q (GeneID 2776)
PLCB1; phospholipase C beta 1 (GeneID 23236)
PLCB2; phospholipase C beta 2 (GeneID 5330)
PLCB3; phospholipase C beta 3 (GeneID 5331)
PLCB4; phospholipase C beta 4 (GeneID 5332)
PLCG1; phospholipase C gamma 1 (GeneID 5335)
PLCG2; phospholipase C gamma 2 (GeneID 5336)

Network maps
Chemokine signaling (nt06533)

Pathways
Chemokine signaling pathway (hsa04062)

References
Wu Y and Yoder A. Chemokine coreceptor signaling in HIV-1 infection and pathogenesis. PLoS Pathog 5:e1000520 (2009) doi:10.1371/journal.ppat.1000520
Knopf A et al. CXCR4: A New Player in an Old Scene? ORL J Otorhinolaryngol Relat Spec 79:34-42 (2017) doi:10.1159/000455706
Scala S. Molecular Pathways: Targeting the CXCR4-CXCL12 Axis--Untapped Potential in the Tumor Microenvironment. Clin Cancer Res 21:4278-85 (2015) doi:10.1158/1078-0432.CCR-14-0914
Barbieri F et al. Role of chemokine network in the development and progression of ovarian cancer: a potential novel pharmacological target. J Oncol 2010:426956 (2010) doi:10.1155/2010/426956
